# Crotonoyl-CoA + H2O <=> 3-Hydroxybutanoyl-CoA
KEGG reaction R05595

Equation:
Crotonoyl-CoA + H2O <=> 3-Hydroxybutanoyl-CoA

Compounds:
  H2O (C00001, H2O)
  Crotonoyl-CoA (C00877, C25H40N7O17P3S)
  3-Hydroxybutanoyl-CoA (C05116, C25H42N7O18P3S)

Substrate-product pairs:
  Crotonoyl-CoA / 3-Hydroxybutanoyl-CoA (RC00831)

Enzymes:
  enoyl-CoA hydratase (EC 4.2.1.17)

Orthologs:
  enoyl-CoA hydratase (paaF, echA, K01692): Arabidopsis ECHIA; E. coli paaF
  enoyl-CoA hydratase (ECHS1, K07511): human ECHS1
  enoyl-CoA hydratase / 3-hydroxyacyl-CoA dehydrogenase / 3,2-trans-enoyl-CoA isomerase (EHHADH, K07514): human EHHADH
  enoyl-CoA hydratase / long-chain 3-hydroxyacyl-CoA dehydrogenase (HADHA, K07515): human HADHA
